KIRREL1-IT1 (Homo sapiens): relations recorded in Comparative Toxicogenomics Database

KIRREL1-IT1 is affected by sodium arsenite [PMID 34032870].